Oxidative phosphorylation in Kluyveromyces marxianus
Subsystem of Kluyveromyces_marxianus-GEM, a genome-scale metabolic model of Kluyveromyces marxianus. It holds 3 reactions and 22 genes.

reaction | equation | compartment | EC | gene rule | PMID
r_0177: ADP[m]+3 H+[c]+phosphate[m]=>ATP[m]+3 H+[m]+H2O[m] | ADP [mitochondrion] + 3 H+ [cytoplasm] + phosphate [mitochondrion] => ATP [mitochondrion] + 3 H+ [mitochondrion] + H2O [mitochondrion] | several | - | ATP6 [KLMA_90010] or KLMA_50597 or KLMA_90009 or KLMA_90012 or MOS1 [KLMA_10024] or STV1 [KLMA_60192] or VMA11 [KLMA_70216] or VMA16 [KLMA_20085] or VMA3 [KLMA_10717] or VPH1 [KLMA_40417] | -
r_0175: 4 ferrocytochrome c[m]+6 H+[m]+oxygen[m]=>4 ferricytochrome c[m]+6 H+[c]+2 H2O[m] | 4 ferrocytochrome c [mitochondrion] + 6 H+ [mitochondrion] + oxygen [mitochondrion] => 4 ferricytochrome c [mitochondrion] + 6 H+ [cytoplasm] + 2 H2O [mitochondrion] | several | - | COX11 [KLMA_20798] or COX2 [KLMA_90002] or COX3 [KLMA_90011] or COX5A [KLMA_80159] or COX7 [KLMA_80322] or COX8 [KLMA_40468] or COX9 [KLMA_40467] or KLMA_40511 or KLMA_60198 or KLMA_90009 or SHY1 [KLMA_70307] | -
r_0176: 2 ferricytochrome c[m]+1.5 H+[m]+ubiquinol-6[m]=>2 ferrocytochrome c[m]+1.5 H+[c]+ubiquinone-6[m] | 2 ferricytochrome c [mitochondrion] + 1.5 H+ [mitochondrion] + ubiquinol-6 [mitochondrion] => 2 ferrocytochrome c [mitochondrion] + 1.5 H+ [cytoplasm] + ubiquinone-6 [mitochondrion] | several | - | COB [KLMA_90003] or CYT1 [KLMA_30267] | -